Cyclohexane (cpd08112) in ModelSEED biochemistry

formula C6H12, charge 0, mass 84.0; SMILES C1CCCCC1; InChIKey XDTMQSROBMDMFD-UHFFFAOYSA-N

Synonyms: hexahydrobenzene; hexamethylene; hexanaphthene; polycyclohexane

KEGG C11249; MetaCyc CPD-8923

Consumed in:
- NADH + O2 + H+ + Cyclohexane => H2O + NAD + Hexalin (rxn04754, EC 1.14.15.-)
- NADPH + O2 + H+ + Cyclohexane => H2O + NADP + Hexalin (rxn25079)